Simulated PL synthesis and experimental data identify PlsB as a site of PL synthesis control during steady-state growth
Posttranslational Control of PlsB Is Sufficient To Coordinate Membrane Synthesis with Growth in Escherichia coli. Marek J. Noga, et al. mBio. 2020 Jul-Aug;11(4):e02703-19. PMC7439487, F2

Simulated PL synthesis and experimental data identify PlsB as a site of PL synthesis control during steady-state growth. (A) Reactions simulated in the model. For simplicity, only reactions occurring late in the saturated fatty acid pathway are included, and branching of the PL pathway into PE and PG is not included. Each reaction is modeled as an irreversible one- or two-substrate Michaelis-Menten reaction. ACC is competitively inhibited by C16:0-ACP and C18:0-ACP. Reactions catalyzed by FabI/FabZ and LpxA/LpxC are considered in the model as single reactions (represented in the diagram by “FabZ” and “LpxC,” respectively). (B) Response of PE and LPS fluxes to varying Vmax of pathway enzymes and acetyl-CoA concentrations. Variations (4-fold) in Vmax of all other reactions tested did not change PE or LPS flux (not shown). (C) Simulated changes in metabolite concentrations in response to variations in PlsB and ACC Vmax and acetyl-CoA (line plots) overlaid on experimentally measured concentrations (scatterplots; data are from ). Line plots are offset to prevent overlap. Differential equations and parameters of the simulation are provided in and .
